Negative regulation of (transcription by R-smad:smad4) in TGF beta super family signaling pathway ( TGF-beta_super_family_signaling_pathway(canonical) )
Source: INOH, through Pathway Commons. Organism: Homo sapiens.
Genes (21): HDAC1, HDAC2, HDAC3, HDAC4, HDAC5, HDAC6, HDAC7, HDAC8, HDAC9, SKI, SKIL, SMAD1, SMAD2, SMAD3, SMAD4, SMAD5, SMAD9, TLE1, TLE2, TLE3, TLE4
The pairs below are inferred automatically from reactions and complexes. Any citations are for those, not for the pair itself. Where INOH names a whole class, such as kinases, every member is listed, tested or not.

Relations between its molecules:
Found in complexes with one another: HDAC1, SKI, SMAD1, SMAD4 [PMID 10049357, 10199400, 10232991, 10485843, 10575014, 10775259 and 6 more].
Found in complexes with one another: HDAC2, SKIL, SMAD2, SMAD4 [PMID 9389648, 10199400, 10485843, 11752591, 14681455, 15871923 and 6 more].
Found in complexes with one another: HDAC3, SMAD3, SMAD4, TLE1 [PMID 9732876, 10220381, 10575014, 10942775, 11432852, 11752591 and 11 more].
Found in complexes with one another: HDAC4, SMAD4, SMAD5, TLE2 [PMID 11752591, 15871923, 16123801].
Found in complexes with one another: HDAC5, SMAD4, SMAD9, TLE3 [PMID 11752591, 15871923, 16123801].
Found in complexes with one another: HDAC6, SMAD1, SMAD4, TLE4 [PMID 11752591].
Found in complexes with one another: HDAC7, SKI, SMAD1, SMAD4 [PMID 11752591].
Found in complexes with one another: HDAC8, SKI, SMAD1, SMAD4 [PMID 11752591].
Found in complexes with one another: HDAC9, SKI, SMAD1, SMAD4 [PMID 11752591].
Found in complexes with one another: HDAC2, SKIL, SMAD1 [PMID 11752591].
Found in complexes with one another: HDAC3, SMAD1, TLE1 [PMID 11752591].
Found in complexes with one another: HDAC4, SMAD1, TLE2 [PMID 11752591].
Found in complexes with one another: HDAC5, SMAD1, TLE3 [PMID 11752591].
Found in complexes with one another: HDAC1, SKI, SMAD2 [PMID 10199400, 10485843, 11752591, 17283070].
Found in complexes with one another: HDAC3, SMAD2, TLE1 [PMID 11752591].
Found in complexes with one another: HDAC4, SMAD2, TLE2 [PMID 11752591].
Found in complexes with one another: HDAC5, SMAD2, TLE3 [PMID 11752591].
Found in complexes with one another: HDAC6, SMAD2, TLE4 [PMID 11752591].
Found in complexes with one another: HDAC7, SKIL, SMAD2 [PMID 11752591].
Found in complexes with one another: HDAC8, SKIL, SMAD2 [PMID 11752591].
Found in complexes with one another: HDAC9, SKIL, SMAD2 [PMID 11752591].
Found in complexes with one another: HDAC1, SKI, SMAD3 [PMID 10485843, 10575014, 11752591, 17283070].
Found in complexes with one another: HDAC2, SKIL, SMAD3 [PMID 11389444, 11752591].
Found in complexes with one another: HDAC4, SMAD3, TLE2 [PMID 11752591].
Found in complexes with one another: HDAC5, SMAD3, TLE3 [PMID 11752591].
Found in complexes with one another: HDAC6, SMAD3, TLE4 [PMID 11752591].
Found in complexes with one another: HDAC7, SMAD3, TLE1 [PMID 11752591].
Found in complexes with one another: HDAC8, SMAD3, TLE1 [PMID 11752591].
Found in complexes with one another: HDAC9, SMAD3, TLE1 [PMID 11752591].
Found in complexes with one another: HDAC1, SKI, SMAD5 [PMID 11752591].
Found in complexes with one another: HDAC2, SKIL, SMAD5 [PMID 11752591].
Found in complexes with one another: HDAC3, SMAD5, TLE1 [PMID 11752591].
Found in complexes with one another: HDAC5, SMAD5, TLE3 [PMID 11752591].
Found in complexes with one another: HDAC6, SMAD5, TLE4 [PMID 11752591].
Found in complexes with one another: HDAC7, SMAD5, TLE2 [PMID 11752591].
Found in complexes with one another: HDAC8, SMAD5, TLE2 [PMID 11752591].
Found in complexes with one another: HDAC9, SMAD5, TLE2 [PMID 11752591].
Found in complexes with one another: HDAC1, SKI, SMAD9 [PMID 11752591].
Found in complexes with one another: HDAC2, SKIL, SMAD9 [PMID 11752591].
Found in complexes with one another: HDAC3, SMAD9, TLE1 [PMID 11752591].
Found in complexes with one another: HDAC4, SMAD9, TLE2 [PMID 11752591].
Found in complexes with one another: HDAC6, SMAD9, TLE4 [PMID 11752591].
Found in complexes with one another: HDAC7, SMAD9, TLE3 [PMID 11752591].
Found in complexes with one another: HDAC8, SMAD9, TLE3 [PMID 11752591].
Found in complexes with one another: HDAC9, SMAD9, TLE3 [PMID 11752591].
Found in complexes with one another: HDAC2, SKI [PMID 11752591].
Found in complexes with one another: HDAC3, SKI [PMID 11752591].
Found in complexes with one another: HDAC4, SKI [PMID 11752591].
Found in complexes with one another: HDAC5, SKI [PMID 11752591].
Found in complexes with one another: HDAC6, SKI [PMID 11752591].
Found in complexes with one another: HDAC1, SKIL [PMID 11752591].
Found in complexes with one another: HDAC3, SKIL [PMID 11752591].
Found in complexes with one another: HDAC4, SKIL [PMID 11752591].
Found in complexes with one another: HDAC5, SKIL [PMID 11752591].
Found in complexes with one another: HDAC6, SKIL [PMID 11752591].
Found in complexes with one another: HDAC1, TLE1 [PMID 10559189, 11752591].
Found in complexes with one another: HDAC2, TLE1 [PMID 11752591].
Found in complexes with one another: HDAC4, TLE1 [PMID 11752591].
Found in complexes with one another: HDAC5, TLE1 [PMID 11752591].
Found in complexes with one another: HDAC6, TLE1 [PMID 11752591].
Found in complexes with one another: HDAC1, TLE2 [PMID 11752591].
Found in complexes with one another: HDAC2, TLE2 [PMID 11752591].
Found in complexes with one another: HDAC3, TLE2 [PMID 11752591].
Found in complexes with one another: HDAC5, TLE2 [PMID 11752591].
Found in complexes with one another: HDAC6, TLE2 [PMID 11752591].
Found in complexes with one another: HDAC1, TLE3 [PMID 11752591].
Found in complexes with one another: HDAC2, TLE3 [PMID 11752591].
Found in complexes with one another: HDAC3, TLE3 [PMID 11752591].
Found in complexes with one another: HDAC4, TLE3 [PMID 11752591].
Found in complexes with one another: HDAC6, TLE3 [PMID 11752591].
Found in complexes with one another: HDAC1, TLE4 [PMID 11752591].
Found in complexes with one another: HDAC2, TLE4 [PMID 11752591].
Found in complexes with one another: HDAC3, TLE4 [PMID 11752591].
Found in complexes with one another: HDAC4, TLE4 [PMID 11752591].
Found in complexes with one another: HDAC5, TLE4 [PMID 11752591].
Found in complexes with one another: HDAC7, TLE4 [PMID 11752591].
Found in complexes with one another: HDAC8, TLE4 [PMID 11752591].
Found in complexes with one another: HDAC9, TLE4 [PMID 11752591].